Smug1 (MGI:MGI:1918976)
Organism: Mus musculus
Type: Gene Ontology causal activity model

Annotated activities:
- Smug1 acts causally upstream of or within DNA repair [sequence alignment: PMID 12718543]
- Smug1 has oxidized base lesion DNA N-glycosylase activity [sequence alignment: PMID 12718543]
- Smug1 has single-stranded DNA binding [sequence alignment: PMID 12718543]
- Smug1 has uracil DNA N-glycosylase activity [sequence alignment: PMID 12718543]